entinostat
Mus musculus, Comparative Toxicogenomics Database, MeSH C118739

Entinostat results in decreased expression of protein:
- Bcl2, Bcl2l1, Ccnd1, Cxcl15, Hif1a, Il6, Kdr, Mki67, Mmp2, Mmp9, Pcna (PMID 21041383)
- Birc5, Cdh1, Pdgfrb (PMID 29845424)
- Col10a1, Col1a1, Col2a1 (PMID 26251326)
- Dnmt3b (PMID 19679824)

Entinostat results in increased expression of protein:
- Bak1, Bax, Cdkn1a, TNFRSF10A, Tnfrsf10b (PMID 21041383)
- Casp3, Casp6 (PMID 29845424)
- Rhox5 (PMID 19679824)

Entinostat results in decreased expression of mRNA:
- Cdh1, Twist2, Vim, Zeb2 (PMID 29845424)

Entinostat results in increased expression of mRNA:
- Eef1a1 (PMID 27015953)
- Rhox5 (PMID 19679824)
- Snai2 (PMID 29845424)

Entinostat results in increased cleavage of protein:
- Casp3, Casp9 (PMID 29845424)

Entinostat results in increased acetylation of protein:
- H3f4, H4c16 (PMID 19679824)

Entinostat results in increased activity of protein:
- Casp3 (PMID 21041383)

Entinostat results in decreased activity of protein:
- Rela (PMID 21041383)

Entinostat affects the expression of mRNA:
- Tuba1a (PMID 27015953)

Interactions in context:
- entinostat results in increased cleavage of and results in increased activity of CASP3 protein (PMID 26251326)
- TNFSF10 protein promotes the reaction [entinostat results in increased activity of CASP3 protein] (PMID 21041383)
- TNFSF10 protein promotes the reaction [entinostat results in decreased expression of CCND1 protein] (PMID 21041383)
- TNFSF10 protein promotes the reaction [entinostat results in increased expression of CDKN1A protein] (PMID 21041383)
- entinostat inhibits the reaction [IL3 protein results in increased expression of CISH mRNA] (PMID 25769527)
- TNFSF10 protein promotes the reaction [entinostat results in decreased expression of CXCL15 protein] (PMID 21041383)
- entinostat promotes the reaction [H3F4 protein modified form binds to RHOX5 promoter] (PMID 19679824)
- TNFSF10 protein promotes the reaction [entinostat results in decreased expression of HIF1A protein] (PMID 21041383)
- TNFSF10 protein promotes the reaction [entinostat results in decreased expression of IL6 protein] (PMID 21041383)
- TNFSF10 protein promotes the reaction [entinostat results in decreased activity of RELA protein] (PMID 21041383)
- TNFSF10 protein promotes the reaction [entinostat results in increased expression of TNFRSF10A protein] (PMID 21041383)
- TNFSF10 protein promotes the reaction [entinostat results in increased expression of TNFRSF10B protein] (PMID 21041383)

Effects on cell and tissue processes:
- entinostat results in decreased cartilage development, in Embryo, Mammalian (PMID 26251326)
- entinostat results in decreased cell growth, in Kidney Cortex, Cell Line, Tumor (PMID 29845424)
- entinostat results in decreased cell migration, in Kidney Cortex, Cell Line, Tumor (PMID 29845424)
- entinostat results in increased cellular response to DNA damage stimulus, in Kidney Cortex, Cell Line, Tumor (PMID 29845424)
- entinostat results in decreased chemotaxis, in Kidney Cortex, Cell Line, Tumor (PMID 29845424)
- entinostat results in decreased embryonic limb morphogenesis, in Embryo, Mammalian (PMID 26251326)
- entinostat results in increased histone H3 acetylation, in Bone Marrow, Cell Line (PMID 25769527)
- entinostat results in increased histone H3 acetylation, in Kidney Cortex, Cell Line, Tumor (PMID 29845424)
- entinostat results in increased histone H4 acetylation, in Bone Marrow, Cell Line (PMID 25769527)
- entinostat results in increased histone H4 acetylation, in Kidney Cortex, Cell Line, Tumor (PMID 29845424)
- entinostat results in increased negative regulation of cell population proliferation, in T-Lymphocytes, Cells, Cultured (PMID 29200404)
- entinostat results in increased negative regulation of mitotic cell cycle, in Kidney Cortex, Cell Line, Tumor (PMID 29845424)
- entinostat results in decreased ossification, in Embryo, Mammalian (PMID 26251326)
- entinostat results in increased positive regulation of cell death, in Embryonic Stem Cells, Cells, Cultured (PMID 27015953)
- entinostat results in increased positive regulation of cell death, in Neural Stem Cells, Cells, Cultured (PMID 27015953)
